CTP biosynthesis via de novo pathway in Escherichia coli O17:K52:H18 (strain UMN026 / ExPEC)

Class: Pyrimidine metabolism

Sub-pathway: CTP from UDP
Step 2 of 2: CTP synthase, gene pyrG (ECUMN_3111), UniProt B7N716, EC 6.3.4.2
  UTP + L-glutamine + ATP + H2O = CTP + L-glutamate + ADP + phosphate + 2 H(+) [RHEA:26426]
  L-glutamine + H2O = L-glutamate + NH4(+) [RHEA:15889]
  UTP + NH4(+) + ATP = CTP + ADP + phosphate + 2 H(+) [RHEA:16597]
  Regulation: Allosterically activated by GTP, when glutamine is the substrate; GTP has no effect on the reaction when ammonia is the substrate. The allosteric effector GTP functions by stabilizing the protein conformation that binds the tetrahedral intermediate(s) formed during glutamine hydrolysis. Inhibited by the product CTP, via allosteric rather than competitive inhibition.
  Function: Catalyzes the ATP-dependent amination of UTP to CTP with either L-glutamine or ammonia as the source of nitrogen. Regulates intracellular CTP levels through interactions with the four ribonucleotide triphosphates.
  Evidence for the pathway: by sequence model
